# 4-hydroxyphenylacetate,NADH:oxygen oxidoreductase (3-hydroxylating)
KEGG reaction R02698

## Equation
4-Hydroxyphenylacetate + Oxygen + NADH + H+ <=> 3,4-Dihydroxyphenylacetate + NAD+ + H2O

## Compounds
  H2O (C00001, H2O)
  NAD+ (C00003, C21H28N7O14P2)
  NADH (C00004, C21H29N7O14P2)
  Oxygen (C00007, O2)
  H+ (C00080, H)
  4-Hydroxyphenylacetate (C00642, C8H8O3)
  3,4-Dihydroxyphenylacetate (C01161, C8H8O4)

## Substrate-product pairs
  NAD+ / NADH (RC00001)
  4-Hydroxyphenylacetate / 3,4-Dihydroxyphenylacetate (RC00046)

## Pathways
  Tyrosine metabolism (map00350)
  Metabolic pathways (map01100)
  Microbial metabolism in diverse environments (map01120)
  Degradation of aromatic compounds (map01220)

## Enzymes
  4-hydroxyphenylacetate 3-monooxygenase (EC 1.14.14.9)

## Orthologs
  4-hydroxyphenylacetate 3-monooxygenase (hpaB, K00483)
  flavin reductase (NADH) (hpaC, K00484)
  anthranilate 3-monooxygenase (FAD) / 4-hydroxyphenylacetate 3-monooxygenase (K16901)
  FAD reductase [NAD(P)H] (K16902)
  4-hydroxyphenylacetate 3-hydroxylase, reductase component (C1-hpah, K23470)
  4-hydroxyphenylacetate 3-monooxygenase (C2-hpah, K23492)

## Cross-references
  RHEA: 16684
